Pathway figure: Multi-level engineering facilitates the production of phenylpropanoid compounds in tomato
Paper: Multi-level engineering facilitates the production of phenylpropanoid compounds in tomato. Yang Zhang, et al. Nat Commun. 2015;6:8635. PMC4639801, F1

Caption: Important primary and secondary metabolic genes are highlighted in red. DAHPS, 3-deoxy-D-arabino-heptulosonate 7-phosphate synthase; ENO, plastidial enolase; PAL, phenylalanine ammonia lyase; C4H, cinnamate 4-hydroxylase; 4CL, 4-coumaroyl CoA ligase.
